MNXR207193: reaction in the MetaNetX namespace

Reaction: L-citrulline [side 1] + Na(+) [side 2] + L-tryptophan [side 2] = L-citrulline [side 2] + Na(+) [side 1] + L-tryptophan [side 1]
Mass and charge balanced. Transport between compartments.
Compounds:
- L-citrulline (MNXM1582139; vmhM:citr_L), C6H13N3O3, charge 0, SMILES NC(=O)NCCC[C@H]([NH3+])C(=O)[O-]
- Na(+) (MNXM27; chebi:29101), Na, charge 1, SMILES [Na+]
- L-tryptophan (MNXM741553; chebi:57912), C11H12N2O2, charge 0, SMILES [NH3+][C@@H](CC1=CNC2=C1C=CC=C2)C(=O)[O-]

The same reaction in each source database:
- VMH r1941: Sodium [extracellular] + L-citrulline [cytosol] + L-tryptophan [extracellular] => Sodium [cytosol] + L-tryptophan [cytosol] + L-citrulline [extracellular]
